phospholipases (Chlamydomonas)

Organisms with evidence: Chlamydomonas reinhardtii
Source: PlantCyc 17.0

Steps:
1. a phosphatidylethanolamine + H2O => a phosphatidate + ethanolamine + H+ (EC 3.1.4.4; RXNIO2-11)
   no enzyme is linked to this step in the database
2. a phosphatidate + H2O => a 2-lysophosphatidate + H+ (EC 3.1.1.4; RXNIO2-12)
   enzyme: phospholipase A2 [Chlamydomonas reinhardtii], gene not recorded
3. a 1-phosphatidyl-1D-myo-inositol 4,5-bisphosphate + H2O => a 1,2-diacyl-sn-glycerol + D-myo-inositol (1,4,5)-trisphosphate + H+ (EC 3.1.4.11; 3.1.4.11-RXN)
   enzyme: phospholipase C [Arabidopsis thaliana], encoded by G-1101; located in membrane; evidence: PMID 11377433. Note: In plants, two types of PLC have been reported. Type I is in the cytosol and it hydrolyzes phosphotidylinositol (PI) and requires milimolar Ca 2+. Type II is in the plasma membrane which hydrolyzes phosphotidylinositol-4,5-bisphosphate (PIP2) and requires micromolar Ca2+. AtPLC2 is a type II PLC. Its catalytic activity has been proved in E.coli.
   enzyme: phosphatidylinositol 4,5-bisphosphate lipase C [Triticum aestivum], gene not recorded; activated by Mg2+, Ca2+; inhibited by Mn2+; evidence: PMID 1310875. Note: A phospholipase C was partially purified from highly purified wheat plasma membranes. The wheat phospholipase C acts on both phosphatidylinositol 4,5-bisphosphate, PI(4,5)P2, and phosphatidylinositol 4-phosphate (PI4P). The specific activities towards PI(4,5)P2 and PI4P were 10 umol/min/mg and 5 umol/min/mg, respectively. Phosphatidylinositol was not accepted as a substrate. The enzyme had an absolute requirement of Ca2+ for basal activity with both substrates. Mg2+ further enhanced the enzyme activities.
   enzyme: phospholipase C [Arabidopsis thaliana], gene not recorded; evidence: PMID 7732004. Note: The catalytic activity of AtPLC1 was demonstrated in E.coli. It is able to hydrolyze phosphotidylinositol-4,5-bisphosphate (PIP2), and the enzyme activity requires micromolar Ca2+.

Genes (1): G-1101

Identifier: PWYIO2-5
Pathway class: Fatty Acid and Lipid Degradation; Metabolic Clusters
References: PMID 21900174, 10664135, 12787242, 11309144

Summary:
Phospholipases hydrolyze phospholipids, and are ubiquitous in all organisms. In plants, at least four types of phospholipases have been reported including phospholipase A1 (PLA1), phospholipase A2 (PLA2), phospholipase C (PLC), and phospholipase D (PLD). In Chlamydomonas, several phospholipases have been shown to be involved in the synthesis of the signaling molecule phosphatidate (PA) in response to various environmental stresses or stimulates. Phospholipase PLC was activated during cell deflagellation when treated with the G-protein activator mastoparan [PMID 10664135]. Diacylglycerol released from PLC can be converted to PA by a diacylglycerol kinase. PLD was shown to contribute to the synthesis of PA in response to KCl-induced stress and hyperosmotic stress [PMID 12787242], and that phosphatidylethanolamine was identified to be PLDs in vivo substrate [PMID 12787242]. In hyperosmotic stress responses, PLA2 contributes to the rapid hydrolisation of PA to lyso-PA [PMID 11309144]. Lyso-PA was proposed to be a potential signal itself [PMID 11309144].
